MNXR135413: R05255

Reaction: AH2 + 1-chloro-2,2-bis(4'-chlorophenyl)ethylene = A + 1-chloro-2,2-bis(4-chlorophenyl)ethane
Not balanced or not checked.

The same reaction in each source database:
- ModelSEED rxn06891 (R05255): 2 H+ + DDMU + AH2 = DDMS + A
